FBXW4 (F-box and WD repeat domain containing 4)
Signalling relations curated in SPIKE. Organism: Homo sapiens.

- Upstream: MYC inhibits (-) FBXW4 by transcription regulation. MYC putative target genes [Zeller 2006, PMID 17093053]
- Interacts with: CUL1 [PMID 14603323]